ISLR2
Organism: Homo sapiens
Identifier: Q6UXK2
Protein name: Immunoglobulin superfamily containing leucine-rich repeat protein 2

Regulation collected from pathway and interaction resources:
1. ICAM5 (Intercellular adhesion molecule 5) acts on ISLR2 [ICELLNET; PMID 32822567]
2. IGFBP7 (Insulin-like growth factor-binding protein 7) acts on ISLR2 [ICELLNET; PMID 32822567]
3. IGFBPL1 (Insulin-like growth factor-binding protein-like 1) acts on ISLR2 [ICELLNET; PMID 32822567]
4. IL6R (Interleukin-6 receptor subunit alpha) acts on ISLR2 [Cellinker, Wojtowicz2020; PMID 32822567]
5. LEP (Leptin) acts on ISLR2 [Cellinker, ICELLNET, Wojtowicz2020; PMID 32822567]
6. LTF (Lactotransferrin) acts on ISLR2 [ICELLNET; PMID 32822567]
7. MPZ (Myelin protein P0) acts on ISLR2 [Cellinker, Wojtowicz2020; PMID 32822567]
8. NCAM1 (Neural cell adhesion molecule 1) acts on ISLR2 [Cellinker; PMID 32589946]
9. PIGR (Polymeric immunoglobulin receptor) acts on ISLR2 [Cellinker, Wojtowicz2020; PMID 32822567]
10. PRTG (Protogenin) acts on ISLR2 [Cellinker, Wojtowicz2020; PMID 32822567]
11. WFIKKN2 (WAP, Kazal, immunoglobulin, Kunitz and NTR domain-containing protein 2) acts on ISLR2 [ICELLNET; PMID 32822567]

Intercellular roles and location: adhesion, cell adhesion, cell surface, intracellular, plasma membrane, plasma membrane transmembrane, receptor, transmembrane